IL1 (Interleukin 1)
Signalling relations curated in SPIKE. Organism: Homo sapiens.
Composed of IL1-alpha and IL1-beta

Complex with members: IL1A, IL1B
Member of: IL-1R1/MYD88/Traf6 (complex)